RNA5-8SP2 (Homo sapiens): relations recorded in Comparative Toxicogenomics Database

RNA5-8SP2 is affected by N-Nitrosopyrrolidine [PMID 32234424]; N-methyl-4-phenylpyridinium [PMID 24810058].